Organism: Homo sapiens

Regulation collected from pathway and interaction resources:
- Binding partners, no direction known: PITX1 [HuRI, IntAct; PMID 24722188, 32296183]; RBPMS [HuRI, IntAct; PMID 26871637, 30886144, 32296183]; RHOXF2 [HuRI, IntAct; PMID 25416956, 26871637, 32296183]; SPAG8 [HuRI, IntAct; PMID 32296183]

Target: ZBTB32
Identifier: A0A0C4DGF1